DNA polymerase IV (dinB, b0231, UniProt Q47155); also called Pol IV

Organism: Escherichia coli K-12 MG1655
EC: 2.7.7.7
Location: Cytoplasm (Probable)
General function: Involved in damaged DNA binding
Specific function: Poorly processive, error-prone DNA polymerase involved in untargeted mutagenesis. Copies undamaged DNA at stalled replication forks, which arise in vivo from mismatched or misaligned primer ends. These misaligned primers can be extended by polIV. Exhibits no 3'-5' exonuclease (proofreading) activity. Overexpression of polIV results in increased frameshift mutagenesis. It is required for stationary-phase adaptive mutation, which provides the bacterium with flexibility in dealing with environmental stress, enhancing long-term survival and evolutionary fitness. May be involved in translesional synthesis, in conjunction with the beta clamp from polIII

Reactions:
Deoxynucleoside triphosphate + DNA <=> Pyrophosphate

Metabolites:
Pyrophosphate

Gene Ontology:
Function: binding; catalytic activity; damaged DNA binding; DNA binding; DNA polymerase activity; DNA-directed DNA polymerase activity; nucleic acid binding; nucleotidyltransferase activity; transferase activity; transferase activity, transferring phosphorus-containing groups
Process: cellular macromolecule metabolic process; DNA metabolic process; DNA repair; macromolecule metabolic process; metabolic process

References:
PMID 9278503, PMID 14592985, PMID 11595180, PMID 12045089, PMID 16738553, PMID 6771759, PMID 9391106, PMID 11751576, PMID 11463382, PMID 11587937, PMID 11080171, PMID 7596361, PMID 10488344, PMID 12060704